EC 3.1.26.13: retroviral ribonuclease H (BRENDA) (part 7 of 13)
Reaction: Endohydrolysis of RNA in RNA/DNA hybrids. Three different cleavage modes: 1. sequence-specific internal cleavage of RNA. Human immunodeficiency virus type 1 and Moloney murine leukemia virus enzymes prefer to cleave the RNA strand one nucleotide away from the RNA-DNA junction. 2. RNA 5'-end directed cleavage 13-19 nucleotides from the RNA end. 3. DNA 3'-end directed cleavage 15-20 nucleotides away from the primer terminus.

IC50 (continued):
- 0.0003 mM for 3-hydroxy-6-((4'-methoxy-[1,1'-biphenyl]-3-yl)amino)-pyrimidine-2,4(1H,3H)-dione (enzyme activity reaction with substrate HTS-2, pH and temperature not specified in the publication); Human immunodeficiency virus 1 [Tang 2016]
- 0.0003 mM for 3-hydroxy-6-((4'-methoxy-[1,1'-biphenyl]-3-yl)amino)-pyrimidine-2,4(1H,3H)-dione (enzyme activity reaction with substrate HTS-3, pH and temperature not specified in the publication); Human immunodeficiency virus 1 [Tang 2016]
- 0.0003 mM for 6-((4'-fluoro-[1,1'-biphenyl]-3-yl)amino)-3-hydroxypyrimidine-2,4(1H,3H)-dione (enzyme activity reaction with substrate HTS-2, pH and temperature not specified in the publication); Human immunodeficiency virus 1 [Tang 2016]
- 0.0003 mM for 6-((4'-fluoro-[1,1'-biphenyl]-3-yl)amino)-3-hydroxypyrimidine-2,4(1H,3H)-dione (enzyme activity reaction with substrate HTS-3, pH and temperature not specified in the publication); Human immunodeficiency virus 1 [Tang 2016]
- 0.00031 mM for 6-((2',4'-dimethoxy-[1,1'-biphenyl]-3-yl)amino)-3-hydroxypyrimidine-2,4(1H,3H)-dione (enzyme activity reaction with substrate HTS-1, pH and temperature not specified in the publication); Human immunodeficiency virus 1 [Tang 2016]
- 0.00032 mM for 6-((3',5'-dimethoxy-[1,1'-biphenyl]-4-yl)amino)-3-hydroxypyrimidine-2,4(1H,3H)-dione (enzyme activity reaction with substrate HTS-2, pH and temperature not specified in the publication); Human immunodeficiency virus 1 [Tang 2016]
- 0.00033 mM for GSK5750 (at pH 7.8 and 37°C); Human immunodeficiency virus 1 [Beilhartz 2014]
- 0.00037 mM for 3-hydroxy-6-((4'-hydroxy-[1,1'-biphenyl]-4-yl)amino)pyrimidine-2,4(1H,3H)-dione (enzyme activity reaction with substrate HTS-3, pH and temperature not specified in the publication); Human immunodeficiency virus 1 [Tang 2016]
- 0.00037 mM for 6-((4'-chloro-[1,1'-biphenyl]-3-yl)amino)-3-hydroxypyrimidine-2,4(1H,3H)-dione (enzyme activity reaction with substrate HTS-3, pH and temperature not specified in the publication); Human immunodeficiency virus 1 [Tang 2016]
- 0.00038 mM for 2-(2-ethylsulfanyl-1-hydroxy-1-methyl-ethyl)-5,7-dihydroxy-9-methyl-1,2,3,4-tetrahydrobenzocyclohepten-6-one (pH 8.0, 37°C); Human immunodeficiency virus 1 [Chung 2011]
- 0.00038 mM for 3-hydroxy-6-((4'-hydroxy-[1,1'-biphenyl]-3-yl)amino)-1-methylpyrimidine-2,4(1H,3H)-dione (enzyme activity reaction with substrate HTS-1, pH and temperature not specified in the publication); Human immunodeficiency virus 1 [Tang 2016]
- 0.000398 mM for 1-hydroxy-4-([[3-(4-morpholinylmethyl)phenyl]methyl]amino)pyrido[2,3-d]pyrimidin-2(1H)-one (in 50 mM Tris, pH 8.0, 80 mM KCl, 10 mM MgCl2, at 22°C); Human immunodeficiency virus 1 [Velthuisen 2014]
- 0.000398 mM for 4-((cyclopropylmethyl)amino)-1-hydroxypyrido[2,3-d]pyrimidin-2(1H)-one (in 50 mM Tris, pH 8.0, 80 mM KCl, 10 mM MgCl2, at 22°C); Human immunodeficiency virus 1 [Velthuisen 2014]
- 0.0004 mM for 3-hydroxy-6-((3'-hydroxy-[1,1'-biphenyl]-4-yl)amino)pyrimidine-2,4(1H,3H)-dione (enzyme activity reaction with substrate HTS-3, pH and temperature not specified in the publication); Human immunodeficiency virus 1 [Tang 2016]
- 0.0004 mM for 3-hydroxy-6-((4'-methoxy-[1,1'-biphenyl]-3-yl)amino)-pyrimidine-2,4(1H,3H)-dione (enzyme activity reaction with substrate HTS-3, pH and temperature not specified in the publication); Human immunodeficiency virus 1 [Tang 2016]
- 0.0004 mM for 3-hydroxy-6-((4'-methoxy-[1,1'-biphenyl]-3-yl)oxy)-1-methylpyrimidine-2,4(1H,3H)-dione (enzyme activity reaction with substrate HTS-1, pH and temperature not specified in the publication); Human immunodeficiency virus 1 [Tang 2016]
- 0.0004 mM for 3-hydroxy-6-((4'-methyl-[1,1'-biphenyl]-4-yl)amino)pyrimidine-2,4(1H,3H)-dione (enzyme activity reaction with substrate HTS-1, pH and temperature not specified in the publication); Human immunodeficiency virus 1 [Tang 2016]
- 0.0004 mM for F3385-2590 (10 mM Mg2+, at pH 8.0 and 37°C); Human immunodeficiency virus 1 [Himmel 2014]
- 0.00042 mM for 6-([1,1'-biphenyl]-4-carbonyl)-1-(ethoxymethyl)-3-hydroxypyrimidine-2,4(1H,3H)-dione (pH and temperature not specified in the publication); Human immunodeficiency virus 1 [Tang 2019]
- 0.00043 mM for 3-hydroxy-6-((3'-hydroxy-[1,1'-biphenyl]-4-yl)amino)pyrimidine-2,4(1H,3H)-dione (enzyme activity reaction with substrate HTS-2, pH and temperature not specified in the publication); Human immunodeficiency virus 1 [Tang 2016]
- 0.00043 mM for 6-((4'-chloro-3'-fluoro-[1,1'-biphenyl]-4-yl)methyl)-1-(ethoxymethyl)-3-hydroxypyrimidine-2,4(1H,3H)-dione (pH and temperature not specified in the publication); Human immunodeficiency virus 1 [Wang 2018b]
- 0.00044 mM for 3-hydroxy-6-((4'-hydroxy-[1,1'-biphenyl]-3-yl)amino)-1-methylpyrimidine-2,4(1H,3H)-dione (enzyme activity reaction with substrate HTS-3, pH and temperature not specified in the publication); Human immunodeficiency virus 1 [Tang 2016]
- 0.00045 mM for 3-hydroxy-6-((4'-hydroxy-[1,1'-biphenyl]-3-yl)amino)-1-methylpyrimidine-2,4(1H,3H)-dione (enzyme activity reaction with substrate HTS-2, pH and temperature not specified in the publication); Human immunodeficiency virus 1 [Tang 2016]
- 0.00045 mM for 3-hydroxy-6-((4'-hydroxy-[1,1'-biphenyl]-4-yl)amino)pyrimidine-2,4(1H,3H)-dione (enzyme activity reaction with substrate HTS-2, pH and temperature not specified in the publication); Human immunodeficiency virus 1 [Tang 2016]
- 0.00045 mM for 6-((4'-chloro-[1,1'-biphenyl]-3-yl)amino)-3-hydroxypyrimidine-2,4(1H,3H)-dione (enzyme activity reaction with substrate HTS-2, pH and temperature not specified in the publication); Human immunodeficiency virus 1 [Tang 2016]
- 0.00046 mM for 3-hydroxy-6-((2'-hydroxy-[1,1'-biphenyl]-4-yl)amino)pyrimidine-2,4(1H,3H)-dione (enzyme activity reaction with substrate HTS-3, pH and temperature not specified in the publication); Human immunodeficiency virus 1 [Tang 2016]
- 0.00047 mM for 6-((2',6'-dimethoxy-[1,1'-biphenyl]-3-yl)amino)-3-hydroxypyrimidine-2,4(1H,3H)-dione (enzyme activity reaction with substrate HTS-3, pH and temperature not specified in the publication); Human immunodeficiency virus 1 [Tang 2016]
- 0.00047 mM for 6-((4'-chloro-[1,1'-biphenyl]-4-yl)amino)-3-hydroxypyrimidine-2,4(1H,3H)-dione (enzyme activity reaction with substrate HTS-1, pH and temperature not specified in the publication); Human immunodeficiency virus 1 [Tang 2016]
- 0.00047 mM for ARK-2452 (pH 8.0, 37°C, purified recombinant wild-type HIV-1 reverse transcriptase RNase H); Human immunodeficiency virus 1 [Farias 2011]
- 0.00049 mM for 3-hydroxy-6-((2'-hydroxy-[1,1'-biphenyl]-4-yl)amino)pyrimidine-2,4(1H,3H)-dione (enzyme activity reaction with substrate HTS-2, pH and temperature not specified in the publication); Human immunodeficiency virus 1 [Tang 2016]
- 0.0005 mM for 2-(2-diethylamino-1-hydroxy-1-methyl-ethyl)-5,7-dihydroxy-9-methyl-1,2,3,4-tetrahydrobenzocyclohepten-6-one (pH 8.0, 37°C); Human immunodeficiency virus 1 [Chung 2011]
- 0.0005 mM for 3-hydroxy-6-((4'-methoxy-[1,1'-biphenyl]-3-yl)amino)-1-methylpyrimidine-2,4(1H,3H)-dione (enzyme activity reaction with substrate HTS-1, pH and temperature not specified in the publication); Human immunodeficiency virus 1 [Tang 2016]
- 0.0005 mM for 3-hydroxy-6-((4'-methyl-[1,1'-biphenyl]-4-yl)amino)pyrimidine-2,4(1H,3H)-dione (enzyme activity reaction with substrate HTS-3, pH and temperature not specified in the publication); Human immunodeficiency virus 1 [Tang 2016]
- 0.0005 mM for 6-((3',4'-dimethoxy-[1,1'-biphenyl]-3-yl)amino)-3-hydroxy-1-methylpyrimidine-2,4(1H,3H)-dione (enzyme activity reaction with substrate HTS-1, pH and temperature not specified in the publication); Human immunodeficiency virus 1 [Tang 2016]
- 0.000501 mM for 4-(4,4-difluoropiperidin-1-yl)-1-hydroxypyrido[2,3-d]pyrimidin-2(1H)-one (in 50 mM Tris, pH 8.0, 80 mM KCl, 10 mM MgCl2, at 22°C); Human immunodeficiency virus 1 [Velthuisen 2014]
- 0.00051 mM for (2S)-5,7-dihydroxy-2-(2-hydroxy-1-(phenylsulfonyl)propan-2-yl)-9-methyl-3,4-dihydro-1H-benzo[7]annulen-6(2H)-one (pH 8.0, 37°C); Human immunodeficiency virus 1 [Chung 2011]
- 0.00051 mM for 6-((2',6'-dimethoxy-[1,1'-biphenyl]-3-yl)amino)-3-hydroxypyrimidine-2,4(1H,3H)-dione (enzyme activity reaction with substrate HTS-1, pH and temperature not specified in the publication); Human immunodeficiency virus 1 [Tang 2016]
- 0.00053 mM for 3-hydroxy-6-(4'-methoxy-[1,10-biphenyl]-4-carbonyl)pyrimidine-2,4(1H,3H)-dione (pH and temperature not specified in the publication); Human immunodeficiency virus 1 [Tang 2019]
- 0.00054 mM for 6-((2',4'-dimethoxy-[1,1'-biphenyl]-3-yl)amino)-3-hydroxypyrimidine-2,4(1H,3H)-dione (enzyme activity reaction with substrate HTS-2, pH and temperature not specified in the publication); Human immunodeficiency virus 1 [Tang 2016]
- 0.0006 mM for 2,7-dihydroxy-4-(propan-2-yl)cyclohepta-2,4,6-trien-1-one; Human immunodeficiency virus 1 [Kirschberg 2009]
- 0.0006 mM for 3-hydroxy-6-((3'-methoxy-[1,1'-biphenyl]-3-yl)amino)-1-methylpyrimidine-2,4(1H,3H)-dione (enzyme activity reaction with substrate HTS-1, pH and temperature not specified in the publication); Human immunodeficiency virus 1 [Tang 2016]
- 0.0006 mM for 6-((3',5'-dimethoxy-[1,1'-biphenyl]-3-yl)amino)-3-hydroxy-1-methylpyrimidine-2,4(1H,3H)-dione (enzyme activity reaction with substrate HTS-1, pH and temperature not specified in the publication); Human immunodeficiency virus 1 [Tang 2016]
- 0.0006 mM for 6-((4'-chloro-[1,1'-biphenyl]-4-yl)amino)-3-hydroxypyrimidine-2,4(1H,3H)-dione (enzyme activity reaction with substrate HTS-3, pH and temperature not specified in the publication); Human immunodeficiency virus 1 [Tang 2016]
- 0.00066 mM for 6-((4'-chloro-[1,1'-biphenyl]-4-yl)amino)-3-hydroxypyrimidine-2,4(1H,3H)-dione (enzyme activity reaction with substrate HTS-2, pH and temperature not specified in the publication); Human immunodeficiency virus 1 [Tang 2016]
- 0.00068 mM for 5,7-dihydroxy-2-(1-hydroxy-ethyl)-9-methyl-1,2,3,4-tetrahydrobenzocyclohepten-6-one (pH 8.0, 37°C); Human immunodeficiency virus 1 [Chung 2011]
- 0.0007 mM for 1-hydroxy-4-[4-(quinolin-3-yl)anilino]pyrido[2,3-d]pyrimidin-2(1H)-one (enzyme activity reaction with substrates HTS-1-3, pH and temperature not specified in the publication); Human immunodeficiency virus 1 [Tang 2016]
- 0.0007 mM for 1-hydroxy-4-[4-(quinolin-3-yl)anilino]pyrido[2,3-d]pyrimidin-2(1H)-one (pH and temperature not specified in the publication); Human immunodeficiency virus 1 [Tang 2019]
- 0.0007 mM for 3'-((1-hydroxy-3-methyl-2,6-dioxo-1,2,3,6-tetrahydropyrimidin-4-yl)amino)-[1,1'-biphenyl]-4-carbonitrile (enzyme activity reaction with substrate HTS-1, pH and temperature not specified in the publication); Human immunodeficiency virus 1 [Tang 2016]
- 0.0007 mM for 3-hydroxy-6-((4'-methyl-[1,1'-biphenyl]-4-yl)amino)pyrimidine-2,4(1H,3H)-dione (enzyme activity reaction with substrate HTS-2, pH and temperature not specified in the publication); Human immunodeficiency virus 1 [Tang 2016]
- 0.0007 mM for 6-((2',6'-dimethoxy-[1,1'-biphenyl]-3-yl)amino)-3-hydroxypyrimidine-2,4(1H,3H)-dione (enzyme activity reaction with substrate HTS-2, pH and temperature not specified in the publication); Human immunodeficiency virus 1 [Tang 2016]
- 0.0007 mM for F3385-2588 (10 mM Mg2+, at pH 8.0 and 37°C); Human immunodeficiency virus 1 [Himmel 2014]
- 0.00075 mM for 3-hydroxy-6-((4'-hydroxy-[1,1'-biphenyl]-3-yl)amino)-1-methylpyrimidine-2,4(1H,3H)-dione (enzyme activity reaction with substrate HTS-1, pH and temperature not specified in the publication); Human immunodeficiency virus 1 [Tang 2016]
- 0.00076 mM for 2-([1,1'-biphenyl]-4-yl)-2-(3-(ethoxymethyl)-1-hydroxy-2,6-dioxo-1,2,3,6-tetrahydro pyrimidin-4-yl)acetonitrile (pH and temperature not specified in the publication); Human immunodeficiency virus 1 [Tang 2019]
- 0.0008 mM for 1-(3-[[(4-benzyl-5-methyl-4H-1,2,4-triazol-3-yl)sulfanyl]methyl]-4-methoxyphenyl)ethanone (pH and temperature not specified in the publication); Human immunodeficiency virus 1 [Ilina 2012]
- 0.0008 mM for 3-hydroxy-6-((3'-methoxy-[1,1'-biphenyl]-4-yl)amino)-1-methylpyrimidine-2,4(1H,3H)-dione (enzyme activity reaction with substrate HTS-1, pH and temperature not specified in the publication); Human immunodeficiency virus 1 [Tang 2016]
- 0.0008 mM for 6-([1,1'-biphenyl]-4-ylamino)-3-hydroxy-1-methylpyrimidine-2,4-(1H,3H)-dione (enzyme activity reaction with substrate HTS-1, pH and temperature not specified in the publication); Human immunodeficiency virus 1 [Tang 2016]
- 0.0008 mM for F3385-2590 (1 mM Mg2+, at pH 7.4 and 37°C); Human immunodeficiency virus 1 [Himmel 2014]
- 0.00082 mM for 5,7-dihydroxy-2-(1-hydroxy-1-methyl-2-piperidin-1-ylethyl)-9-methyl-1,2,3,4-tetrahydrobenzocyclohepten-6-one (pH 8.0, 37°C); Human immunodeficiency virus 1 [Chung 2011]
- 0.00084 mM for 2-(3,4-dihydroxybenzamido)-N-(pyridin-2-yl)-5,6,7,8-tetrahydro-4H-cyclohepta[b]thiophene-3-carboxamide (pH 7.8, 37°C); Human immunodeficiency virus type 1 group M subtype B [Corona 2016]
- 0.00085 mM for 6-([1,1'-biphenyl]-3-ylamino)-3-hydroxy-1-methylpyrimidine-2,4-(1H,3H)-dione (enzyme activity reaction with substrate HTS-1, pH and temperature not specified in the publication); Human immunodeficiency virus 1 [Tang 2016]
- 0.0009 mM for 2-(3-bromo-4-methoxybenzyl)-5,6-dihydroxypyrimidine-4-carboxylic acid; Human immunodeficiency virus 1 [Kirschberg 2009]
- 0.0009 mM for 2-[tert-butyl(phenyl)amino]-2-oxoethyl 5-nitrofuran-2-carboxylate (pH 7.5, 37°C); Human immunodeficiency virus 1 [Yanagita 2011]
- 0.0009 mM for 3'-((1-hydroxy-3-methyl-2,6-dioxo-1,2,3,6-tetrahydropyrimidin-4-yl)oxy)-[1,1'-biphenyl]-3-carbonitrile (enzyme activity reaction with substrate HTS-1, pH and temperature not specified in the publication); Human immunodeficiency virus 1 [Tang 2016]
- 0.0009 mM for 3-hydroxy-6-((3'-hydroxy-[1,1'-biphenyl]-3-yl)oxy)-1-methylpyrimidine-2,4(1H,3H)-dione (enzyme activity reaction with substrate HTS-1, pH and temperature not specified in the publication); Human immunodeficiency virus 1 [Tang 2016]
- 0.0009 mM for 6-benzyl-1-[4-(4-fluorophenyl)butyl]-3-hydroxy-5-(propan-2-yl)pyrimidine-2,4(1H,3H)-dione (pH and temperature not specified in the publication); Human immunodeficiency virus 1 [Wang 2018b]
- 0.0009 mM for 6-benzyl-1-[[(3-chloro-2-fluorophenyl)methoxy]methyl]-3-hydroxy-5-(propan-2-yl)pyrimidine-2,4(1H,3H)-dione (pH and temperature not specified in the publication); Human immunodeficiency virus 1 [Wang 2018b]
- 0.00093 mM for 5,7-dihydroxy-2-(1-hydroxy-1-methyl-2-phenylsulfanylethyl)-9-methyl-1,2,3,4-tetrahydrobenzocyclohepten-6-one (pH 8.0, 37°C); Human immunodeficiency virus 1 [Chung 2011]
- 0.00096 mM for 2-(1-benzylamino-ethyl)-5,7-dihydroxy-9-methyl-1,2,3,4-tetrahydrobenzocyclohepten-6-one (pH 8.0, 37°C); Human immunodeficiency virus 1 [Chung 2011]
- 0.001 mM for 3-hydroxy-6-((3'-methoxy-[1,1'-biphenyl]-3-yl)oxy)-1-methylpyrimidine-2,4(1H,3H)-dione (enzyme activity reaction with substrate HTS-1, pH and temperature not specified in the publication); Human immunodeficiency virus 1 [Tang 2016]
- 0.001 mM for 6-((2',4'-dimethoxy-[1,1'-biphenyl]-3-yl)amino)-3-hydroxy-1-methylpyrimidine-2,4(1H,3H)-dione (enzyme activity reaction with substrate HTS-1, pH and temperature not specified in the publication); Human immunodeficiency virus 1 [Tang 2016]
- 0.001 mM for 6-([1,1'-biphenyl]-3-yloxy)-3-hydroxy-1-methylpyrimidine-2,4-(1H,3H)-dione (enzyme activity reaction with substrate HTS-1, pH and temperature not specified in the publication); Human immunodeficiency virus 1 [Tang 2016]
- 0.0011 mM for 3'-((1-hydroxy-3-methyl-2,6-dioxo-1,2,3,6-tetrahydropyrimidin-4-yl)amino)-[1,1'-biphenyl]-3-carbonitrile (enzyme activity reaction with substrate HTS-1, pH and temperature not specified in the publication); Human immunodeficiency virus 1 [Tang 2016]
- 0.0011 mM for 4'-((1-hydroxy-3-methyl-2,6-dioxo-1,2,3,6-tetrahydropyrimidin-4-yl)amino)-[1,1'-biphenyl]-4-carbonitrile (enzyme activity reaction with substrate HTS-1, pH and temperature not specified in the publication); Human immunodeficiency virus 1 [Tang 2016]
- 0.0011 mM for 6-([1,1'-biphenyl]-3-carbonyl)-1-(ethoxymethyl)-3-hydroxypyrimidine-2,4(1H,3H)-dione (pH and temperature not specified in the publication); Human immunodeficiency virus 1 [Tang 2019]
- 0.0011 mM for F3284-8495 (10 mM Mg2+, at pH 8.0 and 37°C); Human immunodeficiency virus 1 [Himmel 2014]
- 0.0012 mM for 2-(3,4-dichlorobenzyl)-5,6-dihydroxypyrimidine-4-carboxylic acid; Human immunodeficiency virus 1 [Kirschberg 2009]
- 0.0012 mM for 2-[2-(2-fluoro-benzylamino)-1-hydroxy-1-methyl-ethyl]-5,7-dihydroxy-9-methyl-1,2,3,4-tetrahydrobenzocyclohepten-6-one (pH 8.0, 37°C); Human immunodeficiency virus 1 [Chung 2011]
- 0.0012 mM for 3'-((1-hydroxy-3-methyl-2,6-dioxo-1,2,3,6-tetrahydropyrimidin-4-yl)oxy)-[1,1'-biphenyl]-4-carbonitrile (enzyme activity reaction with substrate HTS-1, pH and temperature not specified in the publication); Human immunodeficiency virus 1 [Tang 2016]
- 0.0012 mM for 3-hydroxy-6-((2'-methoxy-[1,1'-biphenyl]-3-yl)amino)-1-methylpyrimidine-2,4(1H,3H)-dione (enzyme activity reaction with substrate HTS-1, pH and temperature not specified in the publication); Human immunodeficiency virus 1 [Tang 2016]
- 0.0012 mM for 4'-((1-hydroxy-3-methyl-2,6-dioxo-1,2,3,6-tetrahydropyrimidin-4-yl)amino)-[1,1'-biphenyl]-3-carbonitrile (enzyme activity reaction with substrate HTS-1, pH and temperature not specified in the publication); Human immunodeficiency virus 1 [Tang 2016]
- 0.0012 mM for 5,7-dihydroxy-2-(1-hydroxy-1-methyl-2-phenylaminoethyl)-9-methyl-1,2,3,4-tetrahydrobenzocyclohepten-6-one (pH 8.0, 37°C); Human immunodeficiency virus 1 [Chung 2011]
- 0.0013 mM for 2-(2-benzylsulfanyl-1-hydroxy-1-methyl-ethyl)-5,7-dihydroxy-9-methyl-1,2,3,4-tetrahydrobenzocyclohepten-6-one (pH 8.0, 37°C); Human immunodeficiency virus 1 [Chung 2011]
- 0.0013 mM for 3-hydroxy-6-((4'-methoxy-[1,1'-biphenyl]-4-yl)amino)-1-methylpyrimidine-2,4(1H,3H)-dione (enzyme activity reaction with substrate HTS-1, pH and temperature not specified in the publication); Human immunodeficiency virus 1 [Tang 2016]
- 0.0014 mM for 3-hydroxy-1-methyl-6-((3-(pyrimidin-5-yl)phenyl)amino)-pyrimidine-2,4(1H,3H)-dione (enzyme activity reaction with substrate HTS-1, pH and temperature not specified in the publication); Human immunodeficiency virus 1 [Tang 2016]
- 0.0015 mM for 6-((2',4'-dimethoxy-[1,1'-biphenyl]-4-yl)amino)-3-hydroxy-1-methylpyrimidine-2,4(1H,3H)-dione (enzyme activity reaction with substrate HTS-1, pH and temperature not specified in the publication); Human immunodeficiency virus 1 [Tang 2016]
- 0.001507 mM for 2-hydroxy-6-methoxy-N-(3-(pyridin-2-ylcarbamoyl)-5,6,7,8-tetrahydro-4H-cyclohepta[b]thiophen-2-yl)nicotinamide (pH 7.8, 37°C); Human immunodeficiency virus type 1 group M subtype B [Corona 2016]
- 0.0016 mM for 3-hydroxy-6-((4'-methoxy-[1,1'-biphenyl]-4-yl)oxy)-1-methylpyrimidine-2,4(1H,3H)-dione (enzyme activity reaction with substrate HTS-1, pH and temperature not specified in the publication); Human immunodeficiency virus 1 [Tang 2016]
- 0.0016 mM for 6-((3',5'-dimethoxy-[1,1'-biphenyl]-4-yl)amino)-3-hydroxy-1-methylpyrimidine-2,4(1H,3H)-dione (enzyme activity reaction with substrate HTS-1, pH and temperature not specified in the publication); Human immunodeficiency virus 1 [Tang 2016]
- 0.0016 mM for 6-((4-(3,5-dimethylisoxazol-4-yl)phenyl)amino)-3-hydroxy-1-methylpyrimidine-2,4(1H,3H)-dione (enzyme activity reaction with substrate HTS-1, pH and temperature not specified in the publication); Human immunodeficiency virus 1 [Tang 2016]
- 0.0017 mM for 3-hydroxy-1-methyl-6-((4'-methyl-[1,1'-biphenyl]-3-yl)amino)-pyrimidine-2,4(1H,3H)-dione (enzyme activity reaction with substrate HTS-1, pH and temperature not specified in the publication); Human immunodeficiency virus 1 [Tang 2016]
- 0.0018 mM for 6-benzyl-1-[[(2,4-difluorophenyl)methoxy]methyl]-3-hydroxy-5-(propan-2-yl)pyrimidine-2,4(1H,3H)-dione (pH and temperature not specified in the publication); Human immunodeficiency virus 1 [Wang 2018b]
- 0.0018 mM for 6-benzyl-1-[[4-(4-fluorophenyl)butoxy]methyl]-3-hydroxy-5-(propan-2-yl)pyrimidine-2,4(1H,3H)-dione (pH and temperature not specified in the publication); Human immunodeficiency virus 1 [Wang 2018b]
- 0.0019 mM for 2-(1,2-dihydroxy-1-methyl-ethyl)-5,7-dihydroxy-9-methyl-1,2,3,4-tetrahydrobenzocyclohepten-6-one (pH 8.0, 37°C); Human immunodeficiency virus 1 [Chung 2011]
- 0.0019 mM for 2-oxo-2-(phenylamino)ethyl dibenzylcarbamodithioate (pH and temperature not specified in the publication); Human immunodeficiency virus 1 [Ilina 2012]
- 0.0019 mM for 4'-((1-hydroxy-3-methyl-2,6-dioxo-1,2,3,6-tetrahydropyrimidin-4-yl)oxy)-[1,1'-biphenyl]-3-carbonitrile (enzyme activity reaction with substrate HTS-1, pH and temperature not specified in the publication); Human immunodeficiency virus 1 [Tang 2016]
- 0.0019 mM for 6-((2',6'-dimethoxy-[1,1'-biphenyl]-3-yl)amino)-3-hydroxy-1-methylpyrimidine-2,4(1H,3H)-dione (enzyme activity reaction with substrate HTS-1, pH and temperature not specified in the publication); Human immunodeficiency virus 1 [Tang 2016]
- 0.0019 mM for 6-([1,1'-biphenyl]-4-yloxy)-3-hydroxy-1-methylpyrimidine-2,4-(1H,3H)-dione (enzyme activity reaction with substrate HTS-1, pH and temperature not specified in the publication); Human immunodeficiency virus 1 [Tang 2016]
- 0.0019 mM for F3385-2581 (10 mM Mg2+, at pH 8.0 and 37°C); Human immunodeficiency virus 1 [Himmel 2014]
- 0.002 mM for 2-amino-5,6,7,8-tetrahydro-4H-cyclohepta[b]thiophene-3-carboxamide (pH and temperature not specified in the publication); Human immunodeficiency virus 1 [Ilina 2012]
- 0.002 mM for 3-hydroxy-6-((3'-methoxy-[1,1'-biphenyl]-4-yl)oxy)-1-methylpyrimidine-2,4(1H,3H)-dione (enzyme activity reaction with substrate HTS-1, pH and temperature not specified in the publication); Human immunodeficiency virus 1 [Tang 2016]
- 0.0021 mM for 1-(ethoxymethyl)-3-hydroxy-6-((4'-(trifluoromethyl)-[1,1'-biphenyl]-4-yl)methyl)pyrimidine-2,4(1H,3H)-dione (pH and temperature not specified in the publication); Human immunodeficiency virus 1 [Wang 2018b]
- 0.0021 mM for 3-hydroxy-6-((2'-methoxy-[1,1'-biphenyl]-3-yl)amino)-1-methylpyrimidine-2,4(1H,3H)-dione (enzyme activity reaction with substrate HTS-2, pH and temperature not specified in the publication); Human immunodeficiency virus 1 [Tang 2016]
- 0.0021 mM for 6-((2',4'-dimethoxy-[1,1'-biphenyl]-3-yl)amino)-3-hydroxy-1-methylpyrimidine-2,4(1H,3H)-dione (enzyme activity reaction with substrate HTS-2, pH and temperature not specified in the publication); Human immunodeficiency virus 1 [Tang 2016]
- 0.0021 mM for 6-benzyl-1-[[(4-fluorophenyl)methoxy]methyl]-3-hydroxy-5-(propan-2-yl)pyrimidine-2,4(1H,3H)-dione (pH and temperature not specified in the publication); Human immunodeficiency virus 1 [Wang 2018b]
- 0.0021 mM for F3385-2588 (1 mM Mg2+, at pH 7.4 and 37°C); Human immunodeficiency virus 1 [Himmel 2014]
- 0.0022 mM for 3-hydroxy-6-((3'-hydroxy-[1,1'-biphenyl]-3-yl)oxy)-1-methylpyrimidine-2,4(1H,3H)-dione (enzyme activity reaction with substrate HTS-1, pH and temperature not specified in the publication); Human immunodeficiency virus 1 [Tang 2016]
- 0.0022 mM for 6-((3',4'-dimethoxy-[1,1'-biphenyl]-3-yl)amino)-3-hydroxy-1-methylpyrimidine-2,4(1H,3H)-dione (enzyme activity reaction with substrate HTS-2, pH and temperature not specified in the publication); Human immunodeficiency virus 1 [Tang 2016]
- 0.0022 mM for [2-(4-chlorophenyl)hydrazinylidene]propanedioic acid (pH 7.6, 37°C); Human immunodeficiency virus 1 [Davis 2000]
- 0.0022 mM for F3385-2581 (1 mM Mg2+, at pH 7.4 and 37°C); Human immunodeficiency virus 1 [Himmel 2014]
- 0.0023 mM for 3'-((1-hydroxy-3-methyl-2,6-dioxo-1,2,3,6-tetrahydropyrimidin-4-yl)amino)-[1,1'-biphenyl]-4-carbonitrile (enzyme activity reaction with substrate HTS-2, pH and temperature not specified in the publication); Human immunodeficiency virus 1 [Tang 2016]
- 0.0023 mM for 3-hydroxy-6-((4'-methoxy-[1,1'-biphenyl]-2-yl)oxy)-1-methylpyrimidine-2,4(1H,3H)-dione (enzyme activity reaction with substrate HTS-1, pH and temperature not specified in the publication); Human immunodeficiency virus 1 [Tang 2016]
- 0.0024 mM for 6-((2',4'-dimethoxy-[1,1'-biphenyl]-3-yl)amino)-3-hydroxypyrimidine-2,4(1H,3H)-dione (enzyme activity reaction with substrate HTS-3, pH and temperature not specified in the publication); Human immunodeficiency virus 1 [Tang 2016]
- 0.0024 mM for 6-((4'-chloro-[1,1'-biphenyl]-4-yl)oxy)-3-hydroxy-1-methylpyrimidine-2,4(1H,3H)-dione (enzyme activity reaction with substrate HTS-1, pH and temperature not specified in the publication); Human immunodeficiency virus 1 [Tang 2016]
- 0.0025 mM for 3-hydroxy-6-((2'-methoxy-[1,1'-biphenyl]-3-yl)oxy)-1-methylpyrimidine-2,4(1H,3H)-dione (enzyme activity reaction with substrate HTS-1, pH and temperature not specified in the publication); Human immunodeficiency virus 1 [Tang 2016]
- 0.0025 mM for 4'-((1-hydroxy-3-methyl-2,6-dioxo-1,2,3,6-tetrahydropyrimidin-4-yl)oxy)-[1,1'-biphenyl]-4-carbonitrile (enzyme activity reaction with substrate HTS-1, pH and temperature not specified in the publication); Human immunodeficiency virus 1 [Tang 2016]
- 0.0025 mM for 6-benzyl-1-[(benzyloxy)methyl]-3-hydroxy-5-(propan-2-yl)pyrimidine-2,4(1H,3H)-dione (pH and temperature not specified in the publication); Human immunodeficiency virus 1 [Wang 2018b]
- 0.0026 mM for 3-hydroxy-6-((4'-methoxy-[1,1'-biphenyl]-3-yl)amino)-1-methylpyrimidine-2,4(1H,3H)-dione (enzyme activity reaction with substrate HTS-2, pH and temperature not specified in the publication); Human immunodeficiency virus 1 [Tang 2016]
- 0.0026 mM for 4'-((1-hydroxy-3-methyl-2,6-dioxo-1,2,3,6-tetrahydropyrimidin-4-yl)amino)-[1,1'-biphenyl]-4-carbonitrile (enzyme activity reaction with substrate HTS-2, pH and temperature not specified in the publication); Human immunodeficiency virus 1 [Tang 2016]
- 0.0026 mM for 5-nitrofuran-2-carboxylic acid [[4-(4-bromophenyl)-thiazol-2-yl]-(tetrahydrofuran-2-ylmethyl)-carbamoyl]-methyl ester; Human immunodeficiency virus 1 [Fuji 2009]
- 0.0027 mM for 3-hydroxy-1-methyl-6-((4'-methyl-[1,1'-biphenyl]-4-yl)amino)-pyrimidine-2,4(1H,3H)-dione (enzyme activity reaction with substrate HTS-1, pH and temperature not specified in the publication); Human immunodeficiency virus 1 [Tang 2016]
- 0.0027 mM for 3-hydroxy-6-((4'-hydroxy-[1,1'-biphenyl]-3-yl)amino)-1-methylpyrimidine-2,4(1H,3H)-dione (enzyme activity reaction with substrate HTS-3, pH and temperature not specified in the publication); Human immunodeficiency virus 1 [Tang 2016]
- 0.0028 mM for 3-hydroxy-6-((2'-methoxy-[1,1'-biphenyl]-4-yl)amino)-1-methylpyrimidine-2,4(1H,3H)-dione (enzyme activity reaction with substrate HTS-1, pH and temperature not specified in the publication); Human immunodeficiency virus 1 [Tang 2016]
- 0.0028 mM for 3-hydroxy-6-((2'-methoxy-[1,1'-biphenyl]-4-yl)oxy)-1-methylpyrimidine-2,4(1H,3H)-dione (enzyme activity reaction with substrate HTS-1, pH and temperature not specified in the publication); Human immunodeficiency virus 1 [Tang 2016]
- 0.0028 mM for 6-((3',5'-dimethoxy-[1,1'-biphenyl]-3-yl)amino)-3-hydroxy-1-methylpyrimidine-2,4(1H,3H)-dione (enzyme activity reaction with substrate HTS-2, pH and temperature not specified in the publication); Human immunodeficiency virus 1 [Tang 2016]
- 0.0028 mM for 6-benzyl-1-[[3-(4-fluorophenyl)propoxy]methyl]-3-hydroxy-5-(propan-2-yl)pyrimidine-2,4(1H,3H)-dione (pH and temperature not specified in the publication); Human immunodeficiency virus 1 [Wang 2018b]
- 0.003 mM for 6-((3',4'-dimethoxy-[1,1'-biphenyl]-3-yl)amino)-3-hydroxy-1-methylpyrimidine-2,4(1H,3H)-dione (enzyme activity reaction with substrate HTS-3, pH and temperature not specified in the publication); Human immunodeficiency virus 1 [Tang 2016]
- 0.003 mM for [2-(4-chlorophenyl)hydrazinylidene]propanedioic acid (pH 7.6, 37°C); Human immunodeficiency virus 1 [Gabbara 1999]
- 0.0031 mM for 3-hydroxy-6-((4'-methoxy-[1,1'-biphenyl]-3-yl)amino)-1-methylpyrimidine-2,4(1H,3H)-dione (enzyme activity reaction with substrate HTS-3, pH and temperature not specified in the publication); Human immunodeficiency virus 1 [Tang 2016]
- 0.0032 mM for 3'-((1-hydroxy-3-methyl-2,6-dioxo-1,2,3,6-tetrahydropyrimidin-4-yl)amino)-[1,1'-biphenyl]-3-carbonitrile (enzyme activity reaction with substrate HTS-2, pH and temperature not specified in the publication); Human immunodeficiency virus 1 [Tang 2016]
- 0.0032 mM for 4-[5-(benzoylamino)thiophen-2-yl]-2,4-dioxobutanoic acid (pH and temperature not specified in the publication); Human immunodeficiency virus 1 [Ilina 2012]
- 0.0033 mM for 4'-((1-hydroxy-3-methyl-2,6-dioxo-1,2,3,6-tetrahydropyrimidin-4-yl)amino)-[1,1'-biphenyl]-3-carbonitrile (enzyme activity reaction with substrate HTS-3, pH and temperature not specified in the publication); Human immunodeficiency virus 1 [Tang 2016]
- 0.0033 mM for 4-[1-[(4-fluorophenyl)methyl]-7-(N-acetylpiperazin-1-yl)-4-(1H)-quinolinon-3-yl]-2-hydroxy-4-oxo-2-butenoic acid (in 50 mM Tris-HCl, pH 8.0, at 37°C); Human immunodeficiency virus 1 [Costi 2014]
- 0.0033 mM for 6-((4'-chloro-[1,1'-biphenyl]-2-yl)oxy)-3-hydroxy-1-methylpyrimidine-2,4(1H,3H)-dione (enzyme activity reaction with substrate HTS-1, pH and temperature not specified in the publication); Human immunodeficiency virus 1 [Tang 2016]
- 0.0034 mM for 3'-((1-hydroxy-3-methyl-2,6-dioxo-1,2,3,6-tetrahydropyrimidin-4-yl)amino)-[1,1'-biphenyl]-4-carbonitrile (enzyme activity reaction with substrate HTS-3, pH and temperature not specified in the publication); Human immunodeficiency virus 1 [Tang 2016]
- 0.0034 mM for 6-([1,1'-biphenyl]-3-ylamino)-3-hydroxy-1-methylpyrimidine-2,4-(1H,3H)-dione (enzyme activity reaction with substrate HTS-3, pH and temperature not specified in the publication); Human immunodeficiency virus 1 [Tang 2016]
- 0.0035 mM for 3-hydroxy-1-methyl-6-((4'-methyl-[1,1'-biphenyl]-4-yl)amino)-pyrimidine-2,4(1H,3H)-dione (enzyme activity reaction with substrate HTS-2, pH and temperature not specified in the publication); Human immunodeficiency virus 1 [Tang 2016]
- 0.0035 mM for 3-hydroxy-6-((3'-methoxy-[1,1'-biphenyl]-3-yl)amino)-1-methylpyrimidine-2,4(1H,3H)-dione (enzyme activity reaction with substrate HTS-2, pH and temperature not specified in the publication); Human immunodeficiency virus 1 [Tang 2016]
- 0.0035 mM for 3-hydroxy-6-((3'-methoxy-[1,1'-biphenyl]-4-yl)amino)-1-methylpyrimidine-2,4(1H,3H)-dione (enzyme activity reaction with substrate HTS-2, pH and temperature not specified in the publication); Human immunodeficiency virus 1 [Tang 2016]
- 0.0035 mM for 4-tert-butyl-N'-[(E)-(2-hydroxynaphthalen-1-yl)methylidene]benzohydrazide (pH and temperature not specified in the publication); Human immunodeficiency virus 1 [Ilina 2012]
- 0.0035 mM for 6-([1,1'-biphenyl]-3-ylamino)-3-hydroxy-1-methylpyrimidine-2,4-(1H,3H)-dione (enzyme activity reaction with substrate HTS-2, pH and temperature not specified in the publication); Human immunodeficiency virus 1 [Tang 2016]
- 0.0035 mM for 6-([1,1'-biphenyl]-4-ylamino)-3-hydroxy-1-methylpyrimidine-2,4-(1H,3H)-dione (enzyme activity reaction with substrate HTS-2, pH and temperature not specified in the publication); Human immunodeficiency virus 1 [Tang 2016]
- 0.0036 mM for 3-hydroxy-1-methyl-6-((4'-(trifluoromethyl)-[1,1'-biphenyl]-4-yl)-amino)pyrimidine-2,4(1H,3H)-dione (enzyme activity reaction with substrate HTS-1, pH and temperature not specified in the publication); Human immunodeficiency virus 1 [Tang 2016]
- 0.0037 mM for 2-(3,5-dimethylphenyl)-2-(3-(ethoxymethyl)-1-hydroxy-2,6-dioxo-1,2,3,6-tetrahydropyrimidin-4-yl)acetonitrile (pH and temperature not specified in the publication); Human immunodeficiency virus 1 [Tang 2019]
- 0.0037 mM for 3-hydroxy-1-methyl-6-(4-(pyridin-4-yl)phenoxy)pyrimidine-2,4-(1H,3H)-dione (enzyme activity reaction with substrate HTS-1, pH and temperature not specified in the publication); Human immunodeficiency virus 1 [Tang 2016]
- 0.0037 mM for 4'-((1-hydroxy-3-methyl-2,6-dioxo-1,2,3,6-tetrahydropyrimidin-4-yl)amino)-[1,1'-biphenyl]-3-carbonitrile (enzyme activity reaction with substrate HTS-2, pH and temperature not specified in the publication); Human immunodeficiency virus 1 [Tang 2016]
- 0.0037 mM for 4'-((1-hydroxy-3-methyl-2,6-dioxo-1,2,3,6-tetrahydropyrimidin-4-yl)amino)-[1,1'-biphenyl]-4-carbonitrile (enzyme activity reaction with substrate HTS-3, pH and temperature not specified in the publication); Human immunodeficiency virus 1 [Tang 2016]
- 0.0038 mM for 3-hydroxy-6-((2'-methoxy-[1,1'-biphenyl]-3-yl)amino)-1-methylpyrimidine-2,4(1H,3H)-dione (enzyme activity reaction with substrate HTS-3, pH and temperature not specified in the publication); Human immunodeficiency virus 1 [Tang 2016]
- 0.0038 mM for 3-hydroxy-6-((4'-hydroxy-[1,1'-biphenyl]-3-yl)amino)-1-methylpyrimidine-2,4(1H,3H)-dione (enzyme activity reaction with substrate HTS-2, pH and temperature not specified in the publication); Human immunodeficiency virus 1 [Tang 2016]

References:
[Fuji 2009] Fuji, H.; Urano, E.; Futahashi, Y.; Hamatake, M.; Tatsumi, J.; Hoshino, T.; Morikawa, Y.; Yamamoto, N.; Komano, J. Derivatives of 5-nitrofuran-2-carboxylic acid carbamoyl methyl ester inhibit RNase H activity associated with HIV-1 reverse transcriptase (2009), J. Med. Chem., 52, 1380-1387.
[Gabbara 1999] Gabbara, S.; Davis, W.R.; Hupe, L.; Hupe, D.; Peliska, J.A. Inhibitors of DNA strand transfer reactions catalyzed by HIV-1 reverse transcriptase (1999), Biochemistry, 38, 13070-13076.
[Davis 2000] Davis, W.R.; Tomsho, J.; Nikam, S.; Cook, E.M.; Somand, D.; Peliska, J.A. Inhibition of HIV-1 reverse transcriptase-catalyzed DNA strand transfer reactions by 4-chlorophenylhydrazone of mesoxalic acid (2000), Biochemistry, 39, 14279-14291.
[Kirschberg 2009] Kirschberg, T.A.; Balakrishnan, M.; Squires, N.H.; Barnes, T.; Brendza, K.M.; Chen, X.; Eisenberg, E.J.; Jin, W.; Kutty, N.; Leavitt, S.; Liclican, A.; Liu, Q.; Liu, X.; Mak, J.; Perry, J.K.; Wang, M.; Watkins, W.J.; Lansdon, E.B. RNase H active site inhibitors of human immunodeficiency virus type 1 reverse transcriptase: design, biochemical activity, and structural information (2009), J. Med. Chem., 52, 5781-5784.
[Farias 2011] Farias, R.V.; Vargas, D.A.; Castillo, A.E.; Valenzuela, B.; Cote, M.L.; Roth, M.J.; Leon, O. Expression of an Mg2+-dependent HIV-1 RNase H construct for drug screening (2011), Antimicrob. Agents Chemother., 55, 4735-4741.
[Yanagita 2011] Yanagita, H.; Urano, E.; Matsumoto, K.; Ichikawa, R.; Takaesu, Y.; Ogata, M.; Murakami, T.; Wu, H.; Chiba, J.; Komano, J.; Hoshino, T. Structural and biochemical study on the inhibitory activity of derivatives of 5-nitro-furan-2-carboxylic acid for RNase H function of HIV-1 reverse transcriptase (2011), Bioorg. Med. Chem., 19, 816-825.
[Chung 2011] Chung, S.; Himmel, D.; Jiang, J.; Wojtak, K.; Bauman, J.; Rausch, J.; Wilson, J.; Beutler, J.; Thomas, C.; Arnold, E.; Le Grice, S. Synthesis, activity, and structural analysis of novel alpha-hydroxytropolone inhibitors of human immunodeficiency virus reverse transcriptase-associated ribonuclease H (2011), J. Med. Chem., 54, 4462-4473.
[Ilina 2012] Ilina, T.; Labarge, K.; Sarafianos, S.G.; Ishima, R.; Parniak, M.A. Inhibitors of HIV-1 reverse transcriptase-associated ribonuclease H activity (2012), Biology, 1, 521-541.
[Velthuisen 2014] Velthuisen, E.J.; Johns, B.A.; Gerondelis, P.; Chen, Y.; Li, M.; Mou, K.; Zhang, W.; Seal, J.W.; Hightower, K.E.; Miranda, S.R.; Brown, K.; Leesnitzer, L. Pyridopyrimidinone inhibitors of HIV-1 RNase H (2014), Eur. J. Med. Chem., 83, 609-616.
[Beilhartz 2014] Beilhartz, G.L.; Ngure, M.; Johns, B.A.; DeAnda, F.; Gerondelis, P.; Goette, M. Inhibition of the ribonuclease H activity of HIV-1 reverse transcriptase by GSK5750 correlates with slow enzyme-inhibitor dissociation (2014), J. Biol. Chem., 289, 16270-16277.
[Costi 2014] Costi, R.; Metifiot, M.; Chung, S.; Cuzzucoli Crucitti, G.; Maddali, K.; Pescatori, L.; Messore, A.; Madia, V.N.; Pupo, G.; Scipione, L.; Tortorella, S.; Di Leva, F.S.; Cosconati, S.; Marinelli, L.; Novellino, E.; Le Grice, S.F.; Corona, A.; Pommier, Y.; Marchand, C.; Di Santo, R. Basic quinolinonyl diketo acid derivatives as inhibitors of HIV integrase and their activity against RNase H function of reverse transcriptase (2014), J. Med. Chem., 57, 3223-3234.
[Himmel 2014] Himmel, D.M.; Myshakina, N.S.; Ilina, T.; Van Ry, A.; Ho, W.C.; Parniak, M.A.; Arnold, E. Structure of a dihydroxycoumarin active-site inhibitor in complex with the RNase H domain of HIV-1 reverse transcriptase and structure-activity analysis of inhibitor analogs (2014), J. Mol. Biol., 426, 2617-2631.
[Corona 2016] Corona, A.; Desantis, J.; Massari, S.; Distinto, S.; Masaoka, T.; Sabatini, S.; Esposito, F.; Manfroni, G.; Maccioni, E.; Cecchetti, V.; Pannecouque, C.; Le Grice, S.; Tramontano, E.; Tabarrini, O. Studies on cycloheptathiophene-3-carboxamide derivatives as allosteric HIV-1 ribonuclease H inhibitors (2016), ChemMedChem, 11, 1709-1720 .
[Wang 2018b] Wang, L.; Tang, J.; Huber, A.D.; Casey, M.C.; Kirby, K.A.; Wilson, D.J.; Kankanala, J.; Parniak, M.A.; Sarafianos, S.G.; Wang, Z. 6-Biphenylmethyl-3-hydroxypyrimidine-2,4-diones potently and selectively inhibited HIV reverse transcriptase-associated RNase H (2018), Eur. J. Med. Chem., 156, 680-691 .
[Tang 2019] Tang, J.; Do, H.T.; Huber, A.D.; Casey, M.C.; Kirby, K.A.; Wilson, D.J.; Kankanala, J.; Parniak, M.A.; Sarafianos, S.G.; Wang, Z. Pharmacophore-based design of novel 3-hydroxypyrimidine-2,4-dione subtypes as inhibitors of HIV reverse transcriptase-associated RNase H tolerance of a nonflexible linker (2019), Eur. J. Med. Chem., 166, 390-399 .
[Tang 2016] Tang, J.; Liu, F.; Nagy, E.; Miller, L.; Kirby, K.A.; Wilson, D.J.; Wu, B.; Sarafianos, S.G.; Parniak, M.A.; Wang, Z. 3-Hydroxypyrimidine-2,4-diones as selective active site inhibitors of HIV reverse transcriptase-associated RNase H design, synthesis, and biochemical evaluations (2016), J. Med. Chem., 59, 2648-2659 .